DUF1 (SGD:S000005447)
Organism: Saccharomyces cerevisiae S288C
Type: Gene Ontology causal activity model

Annotated activities:
- DUF1 has no recorded biological process [no data found: GO_REF:0000015]
- DUF1 has ubiquitin binding [direct assay: PMID 21070969]
Other statements:
- DUF1 (located in cytoplasm) [high throughput direct assay: PMID 14562095]